Pathway figure: Identification of cell wall-associated kinases as important regulators involved in Gossypium hirsutum resistance to Verticillium dahliae
Paper: Identification of cell wall-associated kinases as important regulators involved in Gossypium hirsutum resistance to Verticillium dahliae. Jun Yang, et al. BMC Plant Biol. 2021;21:220. PMC8122570, F9

Caption: A proposed model explaining how GhWAKs regulate cotton resistance to V. dahliae. V. dahliae (VD) could secrete various toxins and carbohydrate active enzymes, which break plant cell wall (CW) integrity and generate some degradation products, such as pectin and oligogalacturonides (OGs). GhWAKs, plasma membrane (PM) localizing proteins with transmembrane domain (TM), potentially and directly interact with these cell wall fragments and some cell wall proteins (e.g. glycine-rich proteins, GRPs) by extracellular domains (EDs), and then activate jasmonate (JA) and salicylic acid (SA) signaling pathway via their cytoplasmic pkinase domain (PK). As a result, defence responses are activated, such as the accumulation of lignin, H2O2 and nitric oxide (NO), and the activity of peroxidase (POD)
